Pathway figure: HOG pathways operating in S
Paper: The High-Osmolarity Glycerol Response Pathway in the Human Fungal Pathogen Candida glabrata Strain ATCC 2001 Lacks a Signaling Branch That Operates in Baker's Yeast . Christa Gregori, et al. Eukaryot Cell. 2007 Sep;6(9):1635-1645. PMC2043364, F6
Candidate Homo sapiens genes, from OCR of the figure and alias matching: CDC42

Caption: HOG pathways operating in S. cerevisiae and C. glabrata. Activation of the MAPKK Pbs2 can occur through at least two distinct upstream osmosensing mechanisms. One branch links the osmosensing protein Sln1 via Ypd1, Ssk1, and the MAPKKKs Ssk2 and Ssk22 to Pbs2. In the other branch, Sho1 functions to link an as yet unidentified osmosensor to the downstream components Cdc42, Ste20, Ste50, and the MAPKKK Ste11. Activated Pbs2 phosphorylates the MAPK Hog1, which in turn activates a variety of transcription factors. As indicated, Ssk22 does not exist in C. glabrata, and ATCC 2001 contains the ssk2-1 allele, encoding a truncated and nonfunctional Ssk2 version.
